Pathway figure: Functional pathways in the three generations according to shotgun metagenomics
Paper: Comparative characterization of the infant gut microbiome and their maternal lineage by a multi-omics approach. Tomás Clive Barker-Tejeda, et al. Nat Commun. 2024;15(NA). PMC11001937, F8
Candidate Homo sapiens genes, from OCR of the figure and alias matching: CBLIF, CDK9, ACP5, CD40LG, TRAF2, TRRAP, TDRD7, SCYL1, CAT, CRAT, GLYAT

Caption: A Functional pathways from level B of the BRITE Hierarchies, grouped by their level A (“Metabolism”, “Genetic Information Processing”, “Environmental Information Processing” and “Cellular Processes”). Significant pathways are presented as box and whiskers plots (statistical test was linear mixed-effects model with the correction for multiple test comparisons, FDR p-value < 0.05). For the box and whiskers plots, the box ranged from the first to the third quartile, and the center the median value, while the whiskers extend from each quartile to the minimum or maximum values (n = 38, n = 43, n = 40 of biologically independent samples for Infants, Mothers, and Grandmothers groups, respectively). The graphs show pathway counts in the X axis. Complementary information is presented in Supplementary Data 8 for level B and Supplementary Data 9 for level C pathways. B Selected KEGG Orthologues (KOs) grouped by pathways of interest are presented as box and whiskers plots (statistical test was linear mixed-effects model with the correction for multiple test comparisons, FDR p-value < 0.05). For the box and whiskers plots, the box ranged from the first to the third quartile, and the center the median value, while the whiskers extend from each quartile to the minimum or maximum values (n = 38, n = 43, n = 40 of biologically independent samples for Infants, Mothers and Grandmothers groups, respectively). Complementary information is presented in Supplementary Data 7. EC: enzyme commission number. Source data are provided as a Source Data file. Significance: *p < 0.05; **p < 0.01; ***p < 0.001; n.s.: not significant; *p < 0.05; **p < 0.01; ***p < 0.001, exact p-values and FDR p-values are provided in Supplementary Data 7, 8, and 9
